N,N-bisformyl-dityrosine (cpd16877) in ModelSEED biochemistry

formula C20H22N2O8, charge -2

BiGG Nbfortyr

Formed in:
- N,N-bisformyl-dityrosine [inside] <=> N,N-bisformyl-dityrosine [outside] (rxn13362)
- NADPH + H+ + 2 N-Formyl-L-tyrosine <=> NADP + N,N-bisformyl-dityrosine (rxn13363)